Pla2g7 (MGI:MGI:1351327)
GO-CAM causal activity model. Organism: Mus musculus.

Annotated activities:
- Pla2g7 acts causally upstream of or within inflammatory response [author statement supported by traceable reference: PMID 7592717]